Caption: Schematic presentation of the signaling pathways for tumor cell growth and the resistance mechanism proposed. Mutations in NRAS and BRAF lead to tumor cell growth through activating the MEK1/2-ERK pathway. LT and U0126 inhibit MEK1/2 and prevent tumor cell growth (solid box). However, the inhibition of MEK1/2 by LT or U0126 can lead to an HDAC8-dependent cell proliferation pathway that activates AKT through enhancing the PLCB1 expression in a low-DESC1 background (dotted box). The inhibition of HDAC8 can lead to the suppression of PLCB1 expression and induction of DESC1 expression, both of which cooperatively inhibit AKT activation and a resistance to MEK1/2 inhibition.
Paper: HDAC8 Activates AKT through Upregulating PLCB1 and Suppressing DESC1 Expression in MEK1/2 Inhibition-Resistant Cells. Soon-Duck Ha, et al. Cells. 2021 May;10(5):1101. PMC8147860, F7
Pathway figure: HDAC8 Activates AKT through Upregulating PLCB1 and Suppressing DESC1 Expression in MEK1/2 Inhibition-Resistant Cells
